# ATP:L-glutamate 5-phosphotransferase
KEGG reaction R00239

[Equation]
ATP + L-Glutamate <=> ADP + L-Glutamyl 5-phosphate

[Compounds]
  ATP (C00002, C10H16N5O13P3)
  ADP (C00008, C10H15N5O10P2)
  L-Glutamate (C00025, C5H9NO4)
  L-Glutamyl 5-phosphate (C03287, C5H10NO7P)

[Substrate-product pairs]
  ATP / ADP (RC00002)
  L-Glutamate / L-Glutamyl 5-phosphate (RC00043)

[Pathways]
  Arginine and proline metabolism (map00330)
  Carbapenem biosynthesis (map00332)
  Metabolic pathways (map01100)
  Biosynthesis of secondary metabolites (map01110)
  Biosynthesis of amino acids (map01230)

[Modules]
  Proline biosynthesis, glutamate => proline (M00015)

[Enzymes]
  glutamate 5-kinase (EC 2.7.2.11)

[Orthologs]
  glutamate 5-kinase (proB, K00931): budding yeast PRO1, YHR033W; E. coli proB
  delta-1-pyrroline-5-carboxylate synthetase (ALDH18A1, P5CS, K12657): human ALDH18A1; Arabidopsis P5CS1, P5CS2

[Cross-references]
  RHEA: 14880
